PRPP Synthesis, purine de novo synthesis in an organism that the file does not name
Subsystem of OptFlux repository model iJK849, a genome-scale metabolic model of an organism that the file does not name. It holds 1 reaction.

1. ribose-phosphate diphosphinase, EC 2.7.6.1
   ATP C10H12N5O13P3 + r5p <-> AMP C10H12N5O7P + prpp  (cytosol)